MNXR108774: 2-alpha-L-fucopyranosyl-beta-D-galactoside fucohydrolase

Reaction: alpha-L-fucose + methyl beta-D-galactoside = methyl-2-alpha-L-fucopyranosyl-beta-D-galactoside + H2O
Mass and charge balanced.
Compounds:
- alpha-L-fucose (MNXM1364298; chebi:42548), C6H12O5, charge 0, SMILES C[C@@H]1O[C@@H](O)[C@@H](O)[C@H](O)[C@@H]1O
- methyl beta-D-galactoside (MNXM3304; chebi:17540), C7H14O6, charge 0, SMILES CO[C@@H]1O[C@H](CO)[C@H](O)[C@H](O)[C@H]1O
- methyl-2-alpha-L-fucopyranosyl-beta-D-galactoside (MNXM4042; chebi:17512), C13H24O10, charge 0, SMILES CO[C@@H]1O[C@H](CO)[C@H](O)[C@H](O)[C@H]1O[C@@H]1O[C@@H](C)[C@@H](O)[C@@H](O)[C@@H]1O
- H2O (WATER; mnx:WATER), H2O, charge 0, SMILES [H]O[H]
EC numbers: 3.2.1.63 (1,2-alpha-L-fucosidase)

The same reaction in each source database:
- KEGG R04270 (2-alpha-L-fucopyranosyl-beta-D-galactoside fucohydrolase): Methyl-2-alpha-L-fucopyranosyl-beta-D-galactoside + H2O <=> L-Fucose + Methyl beta-D-galactoside
- KEGG R06118: G10523 + H2O <=> L-Fucose + Methyl beta-D-galactoside
- MetaCyc 12-ALPHA-L-FUCOSIDASE-RXN: H2O + methyl-2-alpha-L-fucopyranosyl-beta-D-galactoside => L-fucopyranose + methyl-beta-D-galactoside
- Rhea 10816: methyl-2-alpha-L-fucopyranosyl-beta-D-galactoside + H2O = methyl beta-D-galactoside + L-fucose
- ModelSEED rxn02977 (2-alpha-L-FUcopyranosyl-beta-D-galactoside fucohydrolase; 1,2-alpha-L-fucosidase; 2-alpha-L-fucopyranosyl-beta-D-galactoside fucohydrolase; R04270; almond emulsin fucosidase; alpha-(1->2)-L-fucosidase): H2O + Methyl-2-alpha-L-fucopyranosyl-beta-D-galactoside = L-Fucose + Methyl beta-D-galactoside
- ModelSEED rxn17378 (alpha-(1->2)-L-fucosidase; 1,2-alpha-L-fucosidase; 12-ALPHA-L-FUCOSIDASE-RXN.c; 2-alpha-L-FUcopyranosyl-beta-D-galactoside fucohydrolase; 2-alpha-L-fucopyranosyl-beta-D-galactoside fucohydrolase; almond emulsin fucosidase): H2O + Methyl-2-alpha-L-fucopyranosyl-beta-D-galactoside = L-Fucose + Methyl beta-D-galactoside
